Organism: Mus musculus

Ligands in cell-cell communication lists:
- Il17c (Interleukin-17C): listed by CellTalkDB, ConnectomeDB2025, NicheNet v1; PMID 21993849, 21993848
- A0A0R4J0P4: listed by OmniPath ligrecextra; stimulation; PMID 21993849, 21993848

Receptor: Il17re
Protein name: Interleukin-17 receptor E